Possible Homo sapiens genes, matched automatically to the figure's text: EIF5, PAK4, TPD52, SUDS3, NDRG2, PCYT1A, PEBP1, SCRIB, ALK, BAG3, HNRNPK, TMPO, YBX1, MARK1, MYC, USP8, SEC31A, PYGO2, SRPK1, STMN1, ZNF217, UNG, EAPP, MARCKS, DFFA, KPNA2, NPM1, OGFR, G3BP2, EBAG9, NMT1, PARD6B, CAD, TRIM25, OCLN, AKT1S1, RAF1, MAP2K2, GORASP2

Caption: Exposure of MCF-7 cells to 10 nM E2 (A) and 1 μM G-1 (B) induced phosphorylation of proteins involved in cellular processes associated with cell cycle although the specific phosphorylation profiles varied. Proteins in red were identified in respective treatments while proteins in white were not identified in that exposure group. Proteins in gray were not identified in our analysis in any exposure group but were added using the shortest path algorithm in Pathway Studio. Cell Processes (gray boxes) included in the pathways were limited to those found to be significantly enriched by Subnetwork Enrichment Analysis (P < .05). Proteins involved in cell cycle that were differentially phosphorylated between the treatments are shown larger for emphasis.
Paper: The G Protein-Coupled Estrogen Receptor Agonist G-1 Inhibits Nuclear Estrogen Receptor Activity and Stimulates Novel Phosphoproteomic Signatures. L. Cody Smith, et al. Toxicol Sci. 2016 Jun;151(2):434-446. PMC4880142, F6
Pathway figure: Exposure of MCF-7 cells to 10 nM E2 (A) and 1 μM G-1 (B) induced phosphorylation of proteins involved in cellular processes associated with cell cycle although the specific phosphorylation profiles varied
